Schematic models of hydrogen flow through relevant central metabolic pathways (CMPs), corresponding isotopic fractionations, and relative 2H-enrichment of leucine and valine upon growth of microbes on different carbon substrates
Biosynthetic and catabolic pathways control amino acid δ2H values in aerobic heterotrophs. Shaelyn N. Silverman, et al. Front Microbiol. 2024;15(NA). PMC11026604, F8

Schematic models of hydrogen flow through relevant central metabolic pathways (CMPs), corresponding isotopic fractionations, and relative 2H-enrichment of leucine and valine upon growth of microbes on different carbon substrates. Reactions potentially having a strong influence on the hydrogen isotope compositions of pyruvate and acetyl-CoA, and thus on the amino acids investigated in this study, are highlighted. Arrow widths indicate flux magnitudes estimated based on 13C-based metabolic flux maps reported in Gerosa et al. (2015). Dashed lines summarize a series of reactions not shown. Filled circles in the TCA cycle metabolites trace the methyl group of acetyl-CoA through succinyl-CoA. Open circles trace the methyl group of acetyl-CoA into malate and through citrate via the glyoxylate shunt (acetate metabolism) and the methylene group of oxaloacetate into citrate (succinate metabolism). The asterisk traces the alcohol carbon position in isocitrate to oxaloacetate via the glyoxylate shunt (acetate metabolism). The color gradient representing the relative 2H-enrichments or 2H-depletions of hydrogen within biomolecules is shown as an inset in the “Pyruvate metabolism” box. Isotope effects (KIEs and solvent IEs) shown are reported from Rétey et al. (1970), Lenz et al. (1971), Meloche (1975), O'Leary (1989), and Bollenbach et al. (1999)

Candidate Homo sapiens genes, from OCR of the figure and alias matching: MATN1, DECR1, PAEP, PREP, PTPN22, ASF1A, NCOA5, COA8, SLC25A15
